Hedgehog-GLI pathway in embryonic development and cancer: implications for pulmonary oncology therapy
The Hedgehog-GLI pathway in embryonic development and cancer: implications for pulmonary oncology therapy. Leonel Armas-López, et al. Oncotarget. 2017 Sep 1;8(36):60684-60703. PMC5601171, Figure 1

Gene activation, repression and cross-talk with other key self-renewal pathways (A) Activation of the Hh pathway begins with the binding of the SHH ligand to the membrane receptor PTCH1, removing the catalytic inhibition on SMO and promoting its displacement to the cell membrane for a posterior interaction with an endogenous ligand (a GTPase type protein has been proposed), promoting the nuclear translocation and transcriptional activity of GLI1A. The absence of SHH maintains the interaction of PTCH1 on SMO, contributing to the inhibition by blocking its displacement to the cell membrane, and promoting GLI proteolysis, which translocates as GLIR, this in turn modulates the transcriptional repression of, among others, PTCH1, Cyclin D and E, FOXM1, ABCG2, SOX2. (B) The cross-talk between renewal and cancer pathways is mediated by the PKA and GS3Kβ kinases, with the canonical Hippo PKA being able to phosphorylate the LATS and MOB proteins by carrying a cascade of phosphorylation to YAP, inactivating its nuclei translocation capacity. While the WNT pathway, through GS3Kβ in conjunction with APC phosphorylates β-Catenin, promoting proteasome degradation and inhibition of translocation to nucleus, while equally PKA and GS3Kβ phosphorylate members of the GLI family, preventing its translocation to nucleus and altering its functional cell signaling capacity.

Possible Homo sapiens genes, matched automatically to the figure's text: SMO, SHH, PTCH1, SUFU, GLI1, GLI2, GLI3, FOXM1, ABCG2, SOX2, UST, APC, GSK3B
